Targeting the CCL5/CCR5-PI3K-AKT axis suppresses hepatic stellate cell-induced breast cancer metastasis
Targeting the CCL5/CCR5-PI3K-AKT axis suppresses hepatic stellate cell-induced breast cancer metastasis. Hongshan Huang, et al. Cancer Cell Int. 2026;26(NA). PMC13251122, F8

CCL5 Derived from HSCs Activates the PI3K-AKT Pathway through the CCL5/CCR5 Axis to Promote the Invasion and Metastasis of Breast Cancer Cells

Text mining of the figure suggests these Homo sapiens genes: FUT1, CCL5, CCR5, PIK3CA, PIK3CB, PIK3CD, PIK3CG, PIK3R3, PIK3R4, PIK3R5, PIK3R6, PIK3R1, PIK3R2, AKT1, AKT2, AKT3
